A KEGG ortholog group

Pathways
* ABC transporters (map02010)

This ortholog is inositol transport system ATP-binding protein.
KEGG ortholog K17215
